# Ligand
Organism: Homo sapiens
Source: CellCellInteractions, mainclass

Members (1570):
- 2, A1BG, A2M, A2ML1, AADACL2, ABHD15, ABI3BP, ACAN, ACE, ACR, ACRBP, ADA2, ADAMDEC1, ADAMTS10, ADAMTS12, ADAMTS13, ADAMTS14, ADAMTS15, ADAMTS16, ADAMTS17, ADAMTS18, ADAMTS19, ADAMTS2, ADAMTS20, ADAMTS3, ADAMTS5, ADAMTS6, ADAMTS7, ADAMTS8, ADAMTS9, ADAMTSL1, ADAMTSL2, ADAMTSL3, ADAMTSL4, ADAMTSL5, ADCK1, ADCYAP1, ADIPOQ, ADM, ADM2, ADM5, AEBP1, AFM, AFP, AGR2, AGR3, AGRP, AGT, AHSG, AIMP1
- ALB, ALDOA, ALKAL1, ALKAL2, AMBN, AMBP, AMELX, AMELY, AMH, AMTN, AMY1A, AMY1B, AMY1C, AMY2A, AMY2B, ANG, ANGPT1, ANGPT2, ANGPT4, ANGPTL1, ANGPTL2, ANGPTL3, ANGPTL4, ANGPTL5, ANGPTL6, ANGPTL7, ANGPTL8, ANOS1, ANXA1, ANXA5, ANXA7, AOAH, AP2M1, APCS, APELA, APLN, APOA1, APOA2, APOA4, APOA5, APOB, APOC1, APOC2, APOC3, APOC4, APOD, APOE, APOF, APOH, APOL2
- APOL3, APOM, ARB2A, AREG, ARL8B, ARSG, ARSI, ARSK, ART5, ARTN, ASAH2, ASIP, ASPN, AVP, AZGP1, AZU1, B2M, BAGE5, BCAN, BCHE, BDH2, BDNF, BGLAP, BGN, BLTP2, BMP1, BMP10, BMP15, BMP2, BMP3, BMP4, BMP5, BMP6, BMP7, BMP8A, BMP8B, BMPER, BOLA1, BPIFA1, BPIFA2, BPIFA3, BPIFB1, BPIFB2, BPIFB3, BPIFB4, BPIFB6, BPIFC, BRINP2, BRINP3, BSPH1
- BTBD17, BTC, BTD, C14orf93, C17orf67, C17orf99, C1QA, C1QB, C1QBP, C1QC, C1QL1, C1QL2, C1QL3, C1QL4, C1QTNF1, C1QTNF12, C1QTNF2, C1QTNF3, C1QTNF4, C1QTNF5, C1QTNF7, C1QTNF8, C1QTNF9, C1QTNF9B, C1R, C1RL, C1S, C1orf54, C2, C2CD2, C2orf66, C2orf69, C3, C4A, C4B, C4BPA, C4BPB, C5, C5orf46, C6, C6orf120, C6orf15, C7, C8A, C8B, C8G, C9, CA10, CA11, CA6
- CALCA, CALCB, CALR, CALU, CAMP, CARTPT, CBLIF, CBLN1, CBLN2, CBLN3, CBLN4, CCBE1, CCDC134, CCDC3, CCDC80, CCER2, CCK, CCL1, CCL11, CCL13, CCL14, CCL15, CCL16, CCL17, CCL18, CCL19, CCL2, CCL20, CCL21, CCL22, CCL23, CCL24, CCL25, CCL26, CCL27, CCL28, CCL3, CCL3L1, CCL4, CCL4L1, CCL5, CCL7, CCL8, CCN1, CCN2, CCN3, CCN4, CCN5, CCN6, CDCP2
- CDNF, CDSN, CEACAM16, CEL, CELA2A, CELA2B, CELA3A, CELA3B, CEMIP, CER1, CES1, CES3, CES4A, CES5A, CETP, CFB, CFC1, CFC1B, CFD, CFH, CFHR1, CFHR2, CFHR3, CFHR4, CFHR5, CFP, CGA, CGB1, CGB2, CGB7, CGB8, CGREF1, CHAD, CHADL, CHGA, CHGB, CHI3L1, CHI3L2, CHIA, CHID1, CHIT1, CHRD, CHRDL1, CHRDL2, CHSY1, CILP, CILP2, CKLF, CLCA1, CLCF1
- CLEC11A, CLEC18A, CLEC18B, CLEC18C, CLEC19A, CLEC3A, CLEC3B, CLPS, CLPSL1, CLPSL2, CLU, CLUL1, CMA1, CNDP1, CNTF, COCH, COL10A1, COL11A1, COL11A2, COL12A1, COL14A1, COL15A1, COL16A1, COL18A1, COL19A1, COL1A1, COL1A2, COL20A1, COL21A1, COL22A1, COL24A1, COL27A1, COL28A1, COL2A1, COL3A1, COL4A1, COL4A2, COL4A3, COL4A4, COL4A5, COL4A6, COL5A1, COL5A2, COL5A3, COL6A1, COL6A2, COL6A3, COL6A5, COL6A6, COL7A1
- COL8A1, COL8A2, COL9A1, COL9A2, COL9A3, COLEC10, COLEC11, COLQ, COMP, CORT, CP, CPA1, CPA2, CPA3, CPA4, CPA6, CPAMD8, CPB1, CPB2, CPN1, CPN2, CPO, CPQ, CPVL, CPXM1, CPXM2, CPZ, CREG1, CREG2, CRELD2, CRH, CRHBP, CRIPTO, CRISP1, CRISP2, CRISP3, CRISPLD2, CRP, CRTAC1, CRTAP, CSF1, CSF2, CSF3, CSH1, CSH2, CSHL1, CSN1S1, CSN2, CSN3, CST1
- CST2, CST3, CST4, CST5, CST6, CST7, CST8, CST9, CST9L, CSTL1, CTBS, CTF1, CTHRC1, CTRB1, CTRB2, CTRC, CTRL, CTSB, CTSD, CTSF, CTSG, CTSH, CTSL, CTSS, CTSV, CTSW, CTSZ, CUTA, CX3CL1, CXCL1, CXCL10, CXCL11, CXCL12, CXCL13, CXCL14, CXCL17, CXCL2, CXCL3, CXCL5, CXCL6, CXCL8, CXCL9, CYB5D2, CYP2J2, CYP2W1, CYTL1, DAND5, DBH, DBNL, DCD
- DCN, DEFA1B, DEFA3, DEFA4, DEFA5, DEFA6, DEFB1, DEFB103B, DEFB104A, DEFB105A, DEFB106B, DEFB107B, DEFB108B, DEFB110, DEFB113, DEFB114, DEFB115, DEFB116, DEFB118, DEFB119, DEFB121, DEFB123, DEFB124, DEFB125, DEFB126, DEFB127, DEFB128, DEFB129, DEFB130A, DEFB131A, DEFB132, DEFB133, DEFB134, DEFB135, DEFB136, DEFB4A, DHH, DHRS4L2, DHRS7C, DHRSX, DIPK2A, DIPK2B, DKK1, DKK2, DKK3, DKK4, DKKL1, DMKN, DMP1, DNAJB9
- DNASE1, DNASE1L2, DNASE2B, DPEP1, DPP7, DPT, DRAXIN, DSPP, ECHDC1, ECM1, ECM2, ECRG4, EDA, EDDM3A, EDDM3B, EDEM2, EDIL3, EDN1, EDN2, EDN3, EFEMP1, EFEMP2, EGF, EGFL6, EGFL7, EGFL8, EGFLAM, ELANE, ELN, ELSPBP1, EMID1, EMILIN1, EMILIN2, EMILIN3, ENAM, ENHO, ENPP6, ENTPD5, EPGN, EPHX3, EPO, EPPIN, EPYC, EREG, ERFE, ERP44, ESM1, EXTL2, F10, F11
- F12, F13B, F2, F5, F7, F8, F9, FAM131A, FAM180A, FAM20A, FAM20C, FAM3B, FAM3C, FAM3D, FASLG, FBLN1, FBLN2, FBLN5, FBLN7, FBN1, FBN2, FBN3, FBRS, FCGBP, FCN1, FCN2, FCN3, FDCSP, FETUB, FGA, FGB, FGF1, FGF10, FGF11, FGF12, FGF13, FGF14, FGF16, FGF17, FGF18, FGF19, FGF2, FGF20, FGF21, FGF22, FGF23, FGF3, FGF4, FGF5, FGF6
- FGF7, FGF8, FGF9, FGFBP1, FGFBP2, FGFBP3, FGG, FGL1, FGL2, FIBIN, FJX1, FLT3LG, FMOD, FN1, FNDC1, FNDC5, FNDC7, FREM1, FREM3, FREY1, FRZB, FSHB, FST, FSTL1, FSTL3, FSTL4, FSTL5, FUCA2, GAL, GALNT2, GALP, GASK1A, GAST, GATD1, GC, GCG, GDF1, GDF10, GDF11, GDF15, GDF2, GDF3, GDF5, GDF6, GDF7, GDF9, GDNF, GFER, GFOD2, GGH
- GH1, GH2, GHRH, GHRL, GIP, GKN1, GKN2, GLB1L, GLB1L2, GLG1, GLIPR1L1, GLOD4, GNLY, GNPTG, GNRH1, GNRH2, GPC2, GPC5, GPC6, GPHA2, GPHB5, GPI, GPLD1, GPR15LG, GPX3, GPX5, GPX6, GPX7, GREM1, GREM2, GRN, GRP, GSN, GUCA2A, GUCA2B, GUSB, GZMA, GZMK, GZMM, HABP2, HAMP, HAPLN1, HAPLN2, HAPLN4, HCRT, HDGF, HGF, HGFAC, HHIPL2, HHLA1
- HILPDA, HMCN1, HMGB1, HMGB2, HMSD, HP, HPR, HPSE, HPSE2, HPX, HRG, HSD11B1L, HSD17B11, HSP90B1, HSPA13, HSPG2, HTN1, HTN3, HTRA1, HTRA3, HTRA4, HYAL1, HYAL3, HYOU1, IAPP, IBSP, IDE, IDUA, IFNA10, IFNA13, IFNA14, IFNA16, IFNA17, IFNA2, IFNA21, IFNA4, IFNA5, IFNA6, IFNA7, IFNA8, IFNB1, IFNE, IFNG, IFNK, IFNL1, IFNL2, IFNL3, IFNL4, IFNW1, IGF1
- IGF2, IGFBP1, IGFBP2, IGFBP3, IGFBP4, IGFBP5, IGFBP6, IGFBP7, IGFBPL1, IGFL1, IGFL2, IGFL3, IGIP, IGLON5, IGSF10, IGSF21, IHH, IL10, IL11, IL12A, IL12B, IL13, IL15, IL16, IL17A, IL17B, IL17C, IL17D, IL17F, IL18, IL18BP, IL19, IL1A, IL1B, IL1F10, IL1RN, IL2, IL20, IL21, IL22, IL23A, IL24, IL25, IL26, IL27, IL3, IL31, IL32, IL33, IL34
- IL36A, IL36B, IL36G, IL36RN, IL37, IL4, IL4I1, IL5, IL6, IL7, IL9, IMPG1, INHA, INHBA, INHBB, INHBC, INHBE, INS, INS-IGF2, INSL3, INSL4, INSL5, INSL6, ISLR, ISM1, ISM2, ITGBL1, ITIH1, ITIH2, ITIH3, ITIH4, ITIH5, ITIH6, ITLN2, IZUMO4, JCHAIN, KAZALD1, KCNJ5-AS1, KERA, KIR3DX1, KISS1, KITLG, KLK1, KLK10, KLK11, KLK12, KLK13, KLK14, KLK15, KLK2
- KLK3, KLK4, KLK5, KLK6, KLK7, KLK8, KLK9, KLKB1, KNG1, KRTDAP, LACRT, LAIR2, LALBA, LAMA1, LAMA2, LAMA3, LAMA4, LAMA5, LAMB1, LAMB2, LAMB3, LAMB4, LAMC1, LAMC2, LAMC3, LAS2, LAT2, LBP, LCAT, LCN1, LCN10, LCN12, LCN15, LCN2, LCN6, LCN9, LEAP2, LECT2, LEFTY1, LEFTY2, LEG1, LEP, LFNG, LGALS3BP, LGI1, LGI2, LGI3, LGI4, LGMN, LHB
- LIF, LIME1, LIPC, LIPF, LIPG, LIPH, LIPI, LIPK, LIPM, LIPN, LOX, LOXL1, LOXL2, LOXL3, LOXL4, LPA, LPL, LPO, LRG1, LRRC17, LTA, LTB, LTBP1, LTBP2, LTBP3, LTBP4, LTF, LUM, LUZP2, LY6G5B, LY86, LYG1, LYG2, LYPD6, LYZ, LYZL4, LYZL6, MAMDC2, MAN2B2, MANF, MASP1, MASP2, MATN1, MATN2, MATN3, MATN4, MBL2, MDK, MEGF6, MENT
- MEPE, METRN, METRNL, METTL24, MFAP2, MFAP4, MFAP5, MFGE8, MFNG, MGAT4A, MGP, MIA, MIA2, MIF, MINPP1, MLN, MMP1, MMP10, MMP11, MMP13, MMP14, MMP17, MMP19, MMP2, MMP20, MMP21, MMP25, MMP26, MMP27, MMP28, MMP3, MMP7, MMP8, MMP9, MMRN1, MMRN2, MPPED1, MSMB, MSRA, MST1, MSTN, MTRNR2L11, MTRNR2L9, MUC19, MUC2, MUC20, MUC3A, MUC4, MUC5AC, MUC5B
- MUC6, MUC7, MUCL1, MXRA5, MYDGF, MYG1, MYOC, MZB1, NAMPT, NAPSA, NAXE, NBL1, NCAN, NDNF, NDP, NELL1, NENF, NGF, NGRN, NHERF1, NHLRC3, NICOL1, NID1, NID2, NIT2, NMB, NME1, NME2, NME3, NMS, NMU, NODAL, NOG, NOTUM, NPB, NPC2, NPFF, NPNT, NPPA, NPPB, NPPC, NPS, NPTX1, NPTX2, NPVF, NPW, NPY, NRG1, NRG2, NRG3
- NRG4, NRTN, NTF3, NTF4, NTM, NTN1, NTN3, NTN4, NTN5, NTS, NUCB2, NUDT9, NXPE3, NXPE4, NXPH1, NXPH2, NXPH3, NXPH4, NYX, OAF, OBP2A, OBP2B, OC90, ODAM, ODAPH, OGN, OLFM1, OLFM2, OLFM3, OLFM4, OLFML1, OLFML2A, OLFML2B, OLFML3, OMD, OOSP1, OOSP2, OPRPN, OPTC, OSM, OSTN, OTOA, OTOG, OTOGL, OTOL1, OTOR, OTOS, OVCH1, OVGP1, OXT
- P3H1, P4HB, PAEP, PAMR1, PAPLN, PAPPA, PATE1, PATE2, PATE3, PATE4, PCOLCE, PCOLCE2, PCSK1, PCSK1N, PCSK2, PCSK9, PCYOX1, PDGFA, PDGFB, PDGFC, PDGFD, PDYN, PEBP4, PENK, PF4, PF4V1, PGA3, PGA4, PGA5, PGC, PGF, PGLYRP1, PGLYRP3, PGLYRP4, PI15, PI3, PINLYP, PIP, PKDCC, PLA1A, PLA2G10, PLA2G12A, PLA2G12B, PLA2G1B, PLA2G2A, PLA2G2C, PLA2G2D, PLA2G2E, PLA2G3, PLA2G5
- PLA2G7, PLAC1, PLAC9, PLAT, PLAU, PLBD2, PLG, PLGLB1, PLSCR1, PLTP, PLXNA1, PM20D1, PMCH, PNLIP, PNLIPRP1, PNLIPRP3, PNOC, PNP, PNPLA4, PODNL1, POMC, PON1, PON2, PON3, POSTN, PPBP, PPT1, PPY, PRADC1, PRAP1, PRB1, PRB2, PRB3, PRB4, PRDX4, PRDX5, PRELP, PRF1, PRG2, PRG3, PRG4, PRH2, PRL, PRLH, PRNT, PROC, PROK1, PROK2, PROZ, PRR27
- PRR4, PRSS1, PRSS12, PRSS23, PRSS27, PRSS3, PRSS33, PRSS35, PRSS36, PRSS37, PRSS38, PRSS42P, PRSS48, PRSS53, PRSS54, PRSS57, PRSS58, PRTN3, PRXL2A, PSAP, PSAPL1, PSG1, PSG11, PSG2, PSG3, PSG4, PSG5, PSG6, PSG8, PSORS1C2, PSPN, PTGDS, PTGS1, PTH, PTH2, PTHLH, PTN, PTX3, PTX4, PXDN, PXDNL, PYY, PZP, QPCT, QRFP, R3HDML, RARRES1, RARRES2, RBP3, RBP4
- REG1A, REG1B, REG3A, REG3G, REG4, RELN, REN, RETN, RETNLB, RFNG, RIPOR3, RLN1, RLN2, RLN3, RNASE1, RNASE10, RNASE11, RNASE12, RNASE13, RNASE2, RNASE3, RNASE4, RNASE6, RNASE7, RNASE8, RNASE9, RNASET2, RNLS, RNPEP, RS1, RSPO1, RSPO2, RSPO3, RSPO4, RSPRY1, S100A12, S100A13, S100A14, S100A4, S100A7, S100A8, S100A9, S100B, S100P, S1PR3, SAA1, SAA2, SAA4, SAR1A, SBSN
- SBSPON, SCG2, SCG3, SCG5, SCGB1A1, SCGB1C1, SCGB1D1, SCGB1D2, SCGB1D4, SCGB2A1, SCGB2A2, SCGB2B2, SCGB3A1, SCGB3A2, SCPEP1, SCRG1, SCT, SCUBE1, SCUBE2, SCUBE3, SDF2, SDF2L1, SDF4, SEC14L3, SECTM1, SEMA3A, SEMA3C, SEMA3E, SEMA3F, SEMA3G, SEMG1, SEMG2, SERPINA1, SERPINA11, SERPINA12, SERPINA3, SERPINA4, SERPINA5, SERPINA6, SERPINA7, SERPINA9, SERPINB2, SERPINC1, SERPIND1, SERPINE1, SERPINE2, SERPINE3, SERPINF2, SERPING1, SERPINI1
- SERPINI2, SFRP1, SFRP2, SFRP4, SFRP5, SFTA2, SFTPA1, SFTPA2, SFTPB, SFTPD, SHBG, SHH, SIAE, SIL1, SIRPD, SLC25A25, SLIT1, SLIT2, SLIT3, SLPI, SLURP1, SMOC1, SMOC2, SMPDL3A, SMPDL3B, SMR3A, SMR3B, SNED1, SNX2, SOD3, SOST, SOSTDC1, SPACA5B, SPACA7, SPAG11A, SPAG11B, SPARC, SPARCL1, SPATA20, SPESP1, SPINK1, SPINK13, SPINK14, SPINK2, SPINK4, SPINK5, SPINK6, SPINK7, SPINK8, SPINK9
- SPINT3, SPINT4, SPMIP8, SPOCK1, SPOCK2, SPOCK3, SPON2, SPP1, SPP2, SPRING1, SPX, SRGN, SRPX, SRPX2, SSBP3-AS1, SSC4D, SST, ST3GAL1, ST6GAL1, STATH, STC1, STC2, STRC, SULF1, SULF2, SVEP1, SYAP1, SYCN, TAC1, TAC3, TAC4, TAFA1, TAFA3, TAFA4, TAFA5, TCN1, TCN2, TCTN1, TF, TFF1, TFF2, TFPI, TFPI2, TG, TGFA, TGFB1, TGFB2, TGFB3, TGFBI, THBS1
- THBS2, THBS3, THBS4, THNSL2, THPO, THSD4, TIMP1, TIMP2, TIMP3, TIMP4, TINAGL1, TLL2, TMT1B, TNC, TNF, TNFAIP6, TNFSF10, TNFSF11, TNFSF12, TNFSF13, TNFSF13B, TNFSF14, TNFSF15, TNFSF18, TNFSF4, TNFSF8, TNFSF9, TNN, TNR, TNXB, TOR1A, TOR3A, TPSAB1, TPSD1, TREH, TRH, TSHB, TSKU, TSLP, TSPEAR, TTR, TWSG1, TXLNA, TYROBP, UCMA, UCN, UCN2, UCN3, UGGT1, ULBP1
- ULBP2, UQCC6, UTS2, UTS2B, VASH1, VCAN, VCP, VEGFA, VEGFB, VEGFC, VEGFD, VGF, VIP, VIT, VMO1, VNN1, VPS37B, VSTM2A, VTN, VWA1, VWA2, VWA7, VWC2, VWC2L, VWCE, VWDE, VWF, WFDC1, WFDC10A, WFDC10B, WFDC11, WFDC12, WFDC13, WFDC2, WFDC3, WFDC5, WFDC6, WFDC8, WFIKKN1, WFIKKN2, WIF1, WNT1, WNT10A, WNT10B, WNT11, WNT16, WNT2, WNT2B, WNT3, WNT3A
- WNT4, WNT5A, WNT5B, WNT6, WNT7A, WNT7B, WNT8A, WNT8B, WNT9A, WNT9B, XCL1, XCL2, XPNPEP2, XYLT1, YARS1, ZG16, ZG16B, ZNF22-AS1, ZPBP, ZPBP2